Organism: Saccharomyces cerevisiae S288C
Source: Gene Ontology annotations (SGD)

Targets (4):
- RPL12A (S000000780), 60S ribosomal protein uL11 RPL12A: target of N-terminal protein N-methyltransferase activity, mutant phenotype, PMID 20481588
- RPL12B (S000002826), 60S ribosomal protein uL11 RPL12B: target of N-terminal protein N-methyltransferase activity, mutant phenotype, PMID 20481588
- RPS25A (S000003259), 40S ribosomal protein eS25 RPS25A: target of N-terminal protein N-methyltransferase activity, mutant phenotype, PMID 20481588
- RPS25B (S000004325), 40S ribosomal protein eS25 RPS25B: target of N-terminal protein N-methyltransferase activity, mutant phenotype, PMID 20481588

Protein: TAE1
Regulator gene: S000000465, N-terminal protein methyltransferase
